Caption: General pathway for aromatic amino acid biosynthesis and derived products. The shikimate pathway connects central carbon metabolism (glycolysis and pentose phosphate pathways) with the biosynthesis of aromatic amino acids and derived products. PEP, phosphoenolpyruvate; E4P, erythrose 4-phosphate; CM, chorismate mutase; AS, anthranilate synthase.
Paper: Biosynthesis and Metabolic Fate of Phenylalanine in Conifers. María B. Pascual, et al. Front Plant Sci. 2016;7:1030. PMC4942462, FIGURE 1
Pathway figure: General pathway for aromatic amino acid biosynthesis and derived products
